MNXR184025: reaction in the MetaNetX namespace

Reaction: stellata-2,6,19-triene (MNXM165160) + 3 Reduced flavin (MNXM728242) + 3 O2 (MNXM735438) = stellatate (MNXM169134) + 3 Flavin (MNXM729101) + 4 H2O (WATER)
Not balanced or not checked.
Compounds:
- stellata-2,6,19-triene (MNXM165160; chebi:138048), C25H40, charge 0, SMILES C=C(C)[C@H]1CC[C@]2(C)[C@@H]1CC[C@]1(C)C/C=C(\C)CC/C=C(\C)CC[C@H]12
- Reduced flavin (MNXM728242; seedM:cpd21035), C12H11N4O2*, charge 0, SMILES [*]N1C2=CC(C)=C(C)C=C2NC2C(=O)NC(=O)N=C21
- O2 (MNXM735438; chebi:15379), O2, charge 0, SMILES O=O
- stellatate (MNXM169134; chebi:167454), C25H37O2, charge -1, SMILES C=C(C)[C@H]1CC[C@]2(C)[C@@H]1CC[C@]1(C)C/C=C(\C(=O)[O-])CC/C=C(\C)CC[C@H]12
- Flavin (MNXM729101; seedM:cpd11630), C12H9N4O2*, charge 0, SMILES [*]N1C2=CC(C)=C(C)C=C2N=C2C(=O)NC(=O)N=C21
- H2O (WATER; mnx:WATER), H2O, charge 0, SMILES [H]O[H]
EC numbers: 1.14.14.M35

The same reaction in each source database:
- ModelSEED rxn41395: 3 O2 + 3 Reduced flavin + stellata-2,6,19-triene = 4 H2O + 4 H+ + 3 Flavin + stellatate
